Bone regeneration enabled by wnt16 Drer
Organism: Danio rerio
Type: Gene Ontology causal activity model
Gene products: wnt16

Activities:
1. activity of wnt16 [mutant phenotype: PMID 33778326]
   is causally upstream of or within bone regeneration [mutant phenotype: PMID 33778326]
2. activity of wnt16 [mutant phenotype: PMID 33778326]
   is causally upstream of or within bone mineralization [mutant phenotype: PMID 33778326]
3. activity of wnt16 [mutant phenotype: PMID 33778326]
   is causally upstream of or within regulation of canonical Wnt signaling pathway [mutant phenotype: PMID 33778326]
Other statements:
- bone mineralization
- bone regeneration
- molecular_function
- regulation of canonical Wnt signaling pathway
- wnt16